One subsystem of OptFlux repository model iAbaylyiV4, a genome-scale metabolic model of Acinetobacter baylyi ADP1: 1 reaction and 1 gene.
The model file names no subsystems; reactions are grouped by the subsystem or pathway that their identifiers have in BiGG, VMH, KEGG or MetaCyc, so a group may be only a fragment of its pathway.

- 2-oxoglutarate + 4-aminobutyrate ⇌ l-glutamate + succinate semialdehyde in the cytosol. 4-aminobutyrate aminotransferase, encoded by gabT.

Subsystem: superpathway of 4-aminobutanoate degradation